CTP biosynthesis via de novo pathway in Thioalkalivibrio sulfidiphilus (strain HL-EbGR7)

Class: Pyrimidine metabolism

Sub-pathway: CTP from UDP
Step 2 of 2: CTP synthase, gene pyrG (Tgr7_1182), UniProt B8GQ73, EC 6.3.4.2
  UTP + L-glutamine + ATP + H2O = CTP + L-glutamate + ADP + phosphate + 2 H(+) [RHEA:26426]
  L-glutamine + H2O = L-glutamate + NH4(+) [RHEA:15889]
  UTP + NH4(+) + ATP = CTP + ADP + phosphate + 2 H(+) [RHEA:16597]
  Regulation: Allosterically activated by GTP, when glutamine is the substrate; GTP has no effect on the reaction when ammonia is the substrate. The allosteric effector GTP functions by stabilizing the protein conformation that binds the tetrahedral intermediate(s) formed during glutamine hydrolysis. Inhibited by the product CTP, via allosteric rather than competitive inhibition.
  Function: Catalyzes the ATP-dependent amination of UTP to CTP with either L-glutamine or ammonia as the source of nitrogen. Regulates intracellular CTP levels through interactions with the four ribonucleotide triphosphates.
  Evidence for the pathway: by sequence model
